CEBPA: innate immunity interactions
Curated in InnateDB. Organism: Homo sapiens.

CEBPA physically associates with the ALOX5AP (FLAP) promoter (physical association; ALOX5AP DNA). electrophoretic mobility supershift assay, monocyte, peripheral blood, PMID 12571239
NQO2 physically associates with CEBPA (physical association). anti bait coimmunoprecipitation, myeloblast, promyelocytic leukemia cell line, PMID 24142791
VDR, SMARCA2 and CEBPA form a complex at the CAMP promoter (physical association; CAMP DNA). chromatin immunoprecipitation assay, epithelial cell of lung, lung adenocarcinoma cell line, PMID 25078430